Pathway figure: mtROS in bacterially triggered immune responses
Paper: Reactive oxygen species and mitochondria: A nexus of cellular homeostasis. Joe Dan Dunn, et al. Redox Biol. 2015 Dec;6:472-485. PMC4596921, Fig. 1
Automatic matches of the figure's words to Homo sapiens gene names (unchecked): TNF, TRAF6, MLKL, STAT1, ECSIT, SOD1, SOD2, PGAM5

Caption: (A) mtROS in bacterially triggered immune responses. mtROS contribute to Salmonella clearing. TLR/TRAF6 pathway activation leads to poly-ubiquitination of ECSIT in the mitochondria and increase mtROS in macrophages. Mycobacterium infection triggers a TNF response via RIP1/RIP2 that increases mtROS in macrophages, first increasing bactericidal effects but ultimately leading to macrophage death and increased bacterial dissemination. Listeria infection triggers mtROS through an INF-γ response, activating ERRα and PGC-1β and the INF-γ/STAT1 pathway contributing to macrophage clearing of the bacteria. (B) mtROS generation. Superoxide is produced as an intermediate in the electron transport chain (ETC). In the mitochondria matrix excess superoxide is reduced to hydrogen peroxide by SOD2. Superoxide in the inter-membrane space can be exported to the cytoplasm through VDAC. It is then transformed into hydrogen peroxide by SOD1 and finally reduced to water through catalase, peroxiredoxins and glutathione peroxidases.
